One subsystem of iECIAI1_1343, a genome-scale metabolic model of Escherichia coli IAI1: 38 reactions and 29 genes.
The model file names no subsystems; reactions are grouped by the subsystem or pathway that their identifiers have in BiGG, VMH, KEGG or MetaCyc, so a group may be only a fragment of its pathway.

1. Murein D,D-endopeptidase (murein3px4p) (periplasm)
   H2O + Two disacharide linked murein units, tripeptide crosslinked tetrapeptide (A2pm->D-ala) (middle of chain) => Two linked disacharide tetrapeptide and tripeptide murein units (uncrosslinked, middle of chain)  (periplasm)
   Genes: dacB [ECIAI1_3330] or mepA [ECIAI1_2405] or pbpG [ECIAI1_2212]

2. Murein lytic transglycosylase (murein4p3p) (periplasm)
   Two linked disacharide tetrapeptide and tripeptide murein units (uncrosslinked, middle of chain) => N-Acetyl-D-glucosamine(anhydrous)N-Acetylmuramyl-tripeptide + N-Acetyl-D-glucosamine(anhydrous)N-Acetylmuramyl-tetrapeptide  (periplasm)
   Genes: emtA [ECIAI1_1211] or yfhD [ECIAI1_2613] or mltC [ECIAI1_3096] or slt [ECIAI1_4616] or mltA [ECIAI1_2923] or mltB [ECIAI1_2793]

3. N-Acetyl-D-glucosamine(anhydrous)N-Acetylmuramyl-tripeptide amidase (periplasm)
   N-Acetyl-D-glucosamine(anhydrous)N-Acetylmuramyl-tripeptide + H2O => L-alanine-D-glutamate-meso-2,6-diaminoheptanedioate + N-Acetyl-D-glucosamine(anhydrous)N-Acetylmuramic acid  (periplasm)
   Genes: amiA [ECIAI1_2492] or amiC [ECIAI1_2925] or amiB [ECIAI1_4402]

4. Tripeptide (LalaDgluMdap) transport via ABC system (periplasm)
   L-alanine-D-glutamate-meso-2,6-diaminoheptanedioate [periplasm] + ATP C10H12N5O13P3 [cytosol] + H2O [cytosol] => L-alanine-D-glutamate-meso-2,6-diaminoheptanedioate [cytosol] + ADP C10H12N5O10P2 [cytosol] + H+ [cytosol] + Phosphate [cytosol]
   Genes: mppA [ECIAI1_1358] and oppB [ECIAI1_1263] and oppC [ECIAI1_1264] and oppD [ECIAI1_1265] and oppF [ECIAI1_1266]

5. L-alanyl-gamma-D-glutamyl-meso-diaminopimelate hydrolase
   L-alanine-D-glutamate-meso-2,6-diaminoheptanedioate + H2O => Meso-2,6-Diaminoheptanedioate + L-alanine-D-glutamate  (cytosol)
   Genes: mpaA [ECIAI1_1351]

6. L-alanyl-gamma-glutamate epimerase, EC 5.1.1.20
   L-alanine-D-glutamate <=> L-alanine-L-glutamate  (cytosol)
   Genes: ycjG [ECIAI1_1350]

7. L-alanyl-gamma-L-glutamate peptidase, EC 3.4.13.18
   L-alanine-L-glutamate + H2O => L-Alanine + L-Glutamate  (cytosol)
   Genes: pepD [ECIAI1_0276]

8. UDP-N-acetylmuramate:L-alanyl-gamma-D-glutamyl-meso-diaminopimelate ligase
   L-alanine-D-glutamate-meso-2,6-diaminoheptanedioate + ATP C10H12N5O13P3 + UDP-N-acetylmuramate => ADP C10H12N5O10P2 + H+ + Phosphate + UDP-N-acetylmuramoyl-L-alanyl-D-gamma-glutamyl-meso-2,6-diaminopimelate  (cytosol)
   Genes: mpl [ECIAI1_4465]

9. GlcNAc-anhMurNAc transport in via proton symport (periplasm)
   N-Acetyl-D-glucosamine(anhydrous)N-Acetylmuramic acid [periplasm] + H+ [periplasm] => N-Acetyl-D-glucosamine(anhydrous)N-Acetylmuramic acid [cytosol] + H+ [cytosol]
   Genes: ampG [ECIAI1_0436]

10. N-Acetyl-D-glucosamine(anhydrous)N-Acetylmuramyl beta -1,4-N-acetylglucosaminidase
   N-Acetyl-D-glucosamine(anhydrous)N-Acetylmuramic acid + H2O => N-Acetyl-D-glucosamine + 1,6-anhydrous-N-Acetylmuramate  (cytosol)
   Genes: nagZ [ECIAI1_1144]

11. N-acetylglucosamine kinase, EC 2.7.1.59
   N-Acetyl-D-glucosamine + ATP C10H12N5O13P3 => N-Acetyl-D-glucosamine 6-phosphate + ADP C10H12N5O10P2 + H+  (cytosol)
   Genes: ycfX [ECIAI1_1156]

12. 1,6-anhydrous-N-Acetylmuramate kinase
   1,6-anhydrous-N-Acetylmuramate + ATP C10H12N5O13P3 + H2O => N-acetylmuramate 6-phosphate + ADP C10H12N5O10P2 + H+  (cytosol)
   Genes: anmK [ECIAI1_1692]

13. GlcNAc-anhMurNAc tripeptide transport in via proton symport (periplasm)
   N-Acetyl-D-glucosamine(anhydrous)N-Acetylmuramyl-tripeptide [periplasm] + H+ [periplasm] => N-Acetyl-D-glucosamine(anhydrous)N-Acetylmuramyl-tripeptide [cytosol] + H+ [cytosol]
   Genes: ampG [ECIAI1_0436]

14. N-Acetyl-D-glucosamine(anhydrous)N-Acetylmuramyl-tripeptide amidase
   N-Acetyl-D-glucosamine(anhydrous)N-Acetylmuramyl-tripeptide + H2O => L-alanine-D-glutamate-meso-2,6-diaminoheptanedioate + N-Acetyl-D-glucosamine(anhydrous)N-Acetylmuramic acid  (cytosol)
   Genes: ampD [ECIAI1_0107]

15. N-Acetyl-D-glucosamine(anhydrous)N-Acetylmuramyl-tripeptide beta -1,4-N-acetylglucosaminidase
   N-Acetyl-D-glucosamine(anhydrous)N-Acetylmuramyl-tripeptide + H2O => N-Acetyl-D-glucosamine + 1,6-anhydrous-N-Acetylmuramyl-tripeptide  (cytosol)
   Genes: nagZ [ECIAI1_1144]

16. Anhydrous-N-Acetylmuramyl-tripeptide amidase
   1,6-anhydrous-N-Acetylmuramyl-tripeptide + H2O => L-alanine-D-glutamate-meso-2,6-diaminoheptanedioate + 1,6-anhydrous-N-Acetylmuramate  (cytosol)
   Genes: ampD [ECIAI1_0107]

17. N-Acetyl-D-glucosamine(anhydrous)N-Acetylmuramyl-tetrapeptide amidase (periplasm)
   N-Acetyl-D-glucosamine(anhydrous)N-Acetylmuramyl-tetrapeptide + H2O => L-alanine-D-glutamate-meso-2,6-diaminoheptanedioate-D-alanine + N-Acetyl-D-glucosamine(anhydrous)N-Acetylmuramic acid  (periplasm)
   Genes: amiA [ECIAI1_2492] or amiC [ECIAI1_2925] or amiB [ECIAI1_4402]

18. Tetrapeptide L,D-carboxypeptidase (periplasm)
   L-alanine-D-glutamate-meso-2,6-diaminoheptanedioate-D-alanine + H2O => L-alanine-D-glutamate-meso-2,6-diaminoheptanedioate + D-Alanine  (periplasm)

19. Tetrapeptide (LalaDgluMdapDala) transport via ABC system (periplasm)
   L-alanine-D-glutamate-meso-2,6-diaminoheptanedioate-D-alanine [periplasm] + ATP C10H12N5O13P3 [cytosol] + H2O [cytosol] => L-alanine-D-glutamate-meso-2,6-diaminoheptanedioate-D-alanine [cytosol] + ADP C10H12N5O10P2 [cytosol] + H+ [cytosol] + Phosphate [cytosol]
   Genes: oppA [ECIAI1_1262] and oppB [ECIAI1_1263] and oppC [ECIAI1_1264] and oppD [ECIAI1_1265] and oppF [ECIAI1_1266]

20. Tetrapeptide L,D-carboxypeptidase
   L-alanine-D-glutamate-meso-2,6-diaminoheptanedioate-D-alanine + H2O => L-alanine-D-glutamate-meso-2,6-diaminoheptanedioate + D-Alanine  (cytosol)
   Genes: ldcA [ECIAI1_1210]

21. UDP-N-acetylmuramate:L-alanyl-gamma-D-glutamyl-meso-diaminopimelate-D-alanine ligase
   L-alanine-D-glutamate-meso-2,6-diaminoheptanedioate-D-alanine + ATP C10H12N5O13P3 + UDP-N-acetylmuramate => ADP C10H12N5O10P2 + H+ + Phosphate + UDP-N-acetylmuramoyl-L-alanyl-D-gamma-glutamyl-meso-2,6-diaminopimelate-D-alanine  (cytosol)
   Genes: mpl [ECIAI1_4465]

22. UDP-N-acetylmuramoyl-L-alanyl-D-gamma-glutamyl-meso-2,6-diaminopimelate-D-alanine L,D-carboxypeptidase
   H2O + UDP-N-acetylmuramoyl-L-alanyl-D-gamma-glutamyl-meso-2,6-diaminopimelate-D-alanine => D-Alanine + UDP-N-acetylmuramoyl-L-alanyl-D-gamma-glutamyl-meso-2,6-diaminopimelate  (cytosol)
   Genes: ldcA [ECIAI1_1210]

23. N-Acetyl-D-glucosamine(anhydrous)N-Acetylmuramyl-tetrapeptide L,D-carboxypeptidase (periplasmic)
   N-Acetyl-D-glucosamine(anhydrous)N-Acetylmuramyl-tetrapeptide + H2O => D-Alanine + N-Acetyl-D-glucosamine(anhydrous)N-Acetylmuramyl-tripeptide  (periplasm)

24. GlcNAc-anhMurNAc tetrapeptide transport in via proton symport (periplasm)
   N-Acetyl-D-glucosamine(anhydrous)N-Acetylmuramyl-tetrapeptide [periplasm] + H+ [periplasm] => N-Acetyl-D-glucosamine(anhydrous)N-Acetylmuramyl-tetrapeptide [cytosol] + H+ [cytosol]
   Genes: ampG [ECIAI1_0436]

25. N-Acetyl-D-glucosamine(anhydrous)N-Acetylmuramyl-tetrapeptide amidase
   N-Acetyl-D-glucosamine(anhydrous)N-Acetylmuramyl-tetrapeptide + H2O => L-alanine-D-glutamate-meso-2,6-diaminoheptanedioate-D-alanine + N-Acetyl-D-glucosamine(anhydrous)N-Acetylmuramic acid  (cytosol)
   Genes: ampD [ECIAI1_0107]

26. N-Acetyl-D-glucosamine(anhydrous)N-Acetylmuramyl-tetrapeptide L,D-carboxypeptidase
   N-Acetyl-D-glucosamine(anhydrous)N-Acetylmuramyl-tetrapeptide + H2O => D-Alanine + N-Acetyl-D-glucosamine(anhydrous)N-Acetylmuramyl-tripeptide  (cytosol)
   Genes: ldcA [ECIAI1_1210]

27. N-Acetyl-D-glucosamine(anhydrous)N-Acetylmuramyl-tetrapeptide beta -1,4-N-acetylglucosaminidase
   N-Acetyl-D-glucosamine(anhydrous)N-Acetylmuramyl-tetrapeptide + H2O => N-Acetyl-D-glucosamine + 1,6-anhydrous-N-Acetylmuramyl-tetrapeptide  (cytosol)
   Genes: nagZ [ECIAI1_1144]

28. Anhydrous-N-Acetylmuramyl-tetrapeptide amidase
   1,6-anhydrous-N-Acetylmuramyl-tetrapeptide + H2O => L-alanine-D-glutamate-meso-2,6-diaminoheptanedioate-D-alanine + 1,6-anhydrous-N-Acetylmuramate  (cytosol)
   Genes: ampD [ECIAI1_0107]

29. Anhydrous-N-Acetylmuramyl-tetrapeptide L,D-carboxypeptidase
   1,6-anhydrous-N-Acetylmuramyl-tetrapeptide + H2O => D-Alanine + 1,6-anhydrous-N-Acetylmuramyl-tripeptide  (cytosol)
   Genes: ldcA [ECIAI1_1210]

30. Murein D,D-endopeptidase (murein5px4p) (periplasm)
   H2O + Two disacharide linked murein units, pentapeptide crosslinked tetrapeptide (A2pm->D-ala) (middle of chain) => Two linked disacharide pentapeptide and tetrapeptide murein units (uncrosslinked, middle of chain)  (periplasm)
   Genes: dacB [ECIAI1_3330] or mepA [ECIAI1_2405] or pbpG [ECIAI1_2212]

31. Murein D,D-endopeptidase (murein4px4px4p) (periplasm)
   H2O + Three disacharide linked murein units (tetrapeptide crosslinked tetrapeptide (A2pm->D-ala) & tetrapeptide corsslinked tetrapeptide (A2pm->D-ala)) (middle of chain) => Three disacharide linked murein units (tetrapeptide crosslinked tetrapeptide (A2pm->D-ala), one uncrosslinked tetrapaptide) (middle of chain)  (periplasm)
   Genes: dacB [ECIAI1_3330] or mepA [ECIAI1_2405] or pbpG [ECIAI1_2212]

32. Murein lytic transglycosylase (murein4px4p4p) (periplasm)
   Three disacharide linked murein units (tetrapeptide crosslinked tetrapeptide (A2pm->D-ala), one uncrosslinked tetrapaptide) (middle of chain) => N-Acetyl-D-glucosamine(anhydrous)N-Acetylmuramyl-tetrapeptide + Two disacharide linked murein units, tetrapeptide corsslinked tetrapeptide (A2pm->D-ala) (middle of chain)  (periplasm)
   Genes: mltB [ECIAI1_2793] or emtA [ECIAI1_1211] or mltC [ECIAI1_3096] or yfhD [ECIAI1_2613] or slt [ECIAI1_4616] or mltA [ECIAI1_2923]

33. Murein D,D-endopeptidase (murein4px4p) (periplasm)
   H2O + Two disacharide linked murein units, tetrapeptide corsslinked tetrapeptide (A2pm->D-ala) (middle of chain) => Two linked disacharide tetrapeptide murein units (uncrosslinked, middle of chain)  (periplasm)
   Genes: dacB [ECIAI1_3330] or mepA [ECIAI1_2405] or pbpG [ECIAI1_2212]

34. Murein lytic transglycosylase (murein4p4p) (periplasm)
   Two linked disacharide tetrapeptide murein units (uncrosslinked, middle of chain) => 2 N-Acetyl-D-glucosamine(anhydrous)N-Acetylmuramyl-tetrapeptide  (periplasm)
   Genes: yfhD [ECIAI1_2613] or mltC [ECIAI1_3096] or slt [ECIAI1_4616] or mltA [ECIAI1_2923] or mltB [ECIAI1_2793] or emtA [ECIAI1_1211]

35. Murein L,D-endopeptidase (murein3px3p) (periplasm)
   H2O + Two disacharide linked murein units, tripeptide crosslinked tripeptide (A2pm->A2pm) (middle of chain) => Two linked disacharide tripeptide murein units (uncrosslinked, middle of chain)  (periplasm)

36. Murein lytic transglycosylase (murein3p3p) (periplasm)
   Two linked disacharide tripeptide murein units (uncrosslinked, middle of chain) => 2 N-Acetyl-D-glucosamine(anhydrous)N-Acetylmuramyl-tripeptide  (periplasm)
   Genes: emtA [ECIAI1_1211] or mltC [ECIAI1_3096] or yfhD [ECIAI1_2613] or slt [ECIAI1_4616] or mltA [ECIAI1_2923] or mltB [ECIAI1_2793]

37. Murein L,D-endopeptidase (murein5px3p) (periplasm)
   H2O + Two disacharide linked murein units, pentapeptide corsslinked tripeptide (A2pm->A2pm) (middle of chain) => Two linked disacharide pentapeptide and tripeptide murein units (uncrosslinked, middle of chain)  (periplasm)

38. D-alanine-D-alanine dipeptidase, EC 3.4.13.22
   D-Alanyl-D-alanine + H2O => 2 D-Alanine  (cytosol)
   Genes: ddpX [ECIAI1_1498]

Subsystem: Murein Recycling